MNXR174738: monosaccharide-transporting ATPase

Reaction: H(+) [side 1] + ADP [side 1] + daunosamine [side 1] + phosphate [side 1] = ATP [side 1] + daunosamine [side 2] + H2O [side 1]
Mass and charge balanced. Transport between compartments.
Compounds:
- H(+) (MNXM1; mnx:PROTON), H, charge 1, SMILES [H+]
- ADP (MNXM40333; chebi:456216), C10H12N5O10P2, charge -3, SMILES NC1=NC=NC2=C1N=CN2[C@@H]1O[C@H](COP(=O)([O-])OP(=O)([O-])[O-])[C@@H](O)[C@H]1O
- daunosamine (MNXM737102; metacycM:CPD-13971), C6H14NO3, charge 1, SMILES C[C@@H]1O[C@@H](O)C[C@H]([NH3+])[C@@H]1O
- phosphate (MNXM9; chebi:43474), HO4P, charge -2, SMILES [H]OP(=O)([O-])[O-]
- ATP (MNXM3; chebi:30616), C10H12N5O13P3, charge -4, SMILES NC1=NC=NC2=C1N=CN2[C@@H]1O[C@H](COP(=O)([O-])OP(=O)([O-])OP(=O)([O-])[O-])[C@@H](O)[C@H]1O
- H2O (WATER; mnx:WATER), H2O, charge 0, SMILES [H]O[H]
EC numbers: 3.6.3.17 (Transferred entry: 7.5.2.8)

The same reaction in each source database:
- ModelSEED rxn18416 (monosaccharide-transporting ATPase; 3.6.3.17-RXN.ce.metaexp.CPD-13971_CPD-13971; ATP phosphohydrolase (monosaccharide-importing)): H2O [inside] + ATP [inside] + 3-Amino-2,3,6-trideoxy-L-lyxo-hexose [outside] = ADP [inside] + Phosphate [inside] + H+ [inside] + 3-Amino-2,3,6-trideoxy-L-lyxo-hexose [inside]
